Defective NTHL1 substrate binding

Organism: Homo sapiens
Source: Reactome R-HSA-9630222

Several different mutations that result in truncation of NTHL1 protein have been described and associated with cancer. NTHL1 Q90TER (NTHL1 Gln90*) truncation mutant results from a nonsense mutation that replaces codon for glutamine 90 with a STOP codon. NTHL1 Q90TER has not been studied at the protein level, but is predicted to lack the DNA binding domain and the glycosylase domain, thus resulting in a complete loss of the base excision repair (BER) related DNA glycosylase function. Homozygous or compound heterozygous germline NTHL1 Q90TER mutation result in a cancer syndrome (NTHL1 associated tumor syndrome) that involves adenomatous polyposis, colorectal cancer breast cancer and multiple other types of cancer and benign tumors (Weren et al. 2015, Rivera et al. 2015, Grolleman et al. 2019). Apart from NTHL1 Q90TER, at least seven other truncating variants have been identified in patients with NTHL1 associated tumor syndrome, such as NTHL1 A79fs (NTHL1 Ala79fs), NTHL1 Y130TER (NTHL1 Tyr130*), NTHL1 W182TER (NTHL1 Trp182*), NTHL1 c.709+1G>A, NTHL1 I245fs (NTHL1 Ile245fs), NTHL1 W269TER (NTHL1 Trp269*), NTHL1 Q287TER (NTHL1 Gln287*) (Rivera et al. 2015, Broderick et al. 2017, Grolleman et al. 2019).
References, PMID: 25938944, 26559593, 27713038, 30753826

Part of: Defective Base Excision Repair Associated with NTHL1

Steps (the source gives no order):

1. Defective NTHL1 truncation mutants do not bind formamidopyrimidine (FapyA)
Failed reaction: it does not take place, and no products form. Normal inputs: FapyA-dsDNA + NTHL1 truncation mutants
Takes place in: nucleoplasm
NTHL1 Q90TER (NTHL1 Q90*) truncation mutant (Weren et al. 2015) lacks the DNA binding domain and the glycosylase domain and is thus predicted to be unable to recognize and bind damaged DNA, including damaged DNA containing formamidopyrimidine (FapyA), although this has not been experimentally tested. NTHL1 Q287TER (NTHL1 Q287*) truncation mutant (Broderick et al. 2017) lacks a portion of the DNA binding domain, including glutamine residue Q287, important for substrate recognition (Robey-Bond et al. 2017) and is predicted to be unable to recognize and bind damaged DNA, including damaged DNA containing formamidopyrimidine (FapyA), although this has not been experimentally tested.
Where:
  NTHL1 truncation mutants = any of NTHL1 Q287*, NTHL1 Q90*
References, PMID: 25938944, 27713038, 28292631

2. Defective NTHL1 truncation mutants do not bind thymine glycol (Tg)
Failed reaction: it does not take place, and no products form. Normal inputs: Tg-dsDNA + NTHL1 truncation mutants
Takes place in: nucleoplasm
NTHL1 Q90TER (NTHL1 Q90*) truncation mutant (Weren et al. 2015) lacks the DNA binding domain and the glycosylase domain and is thus predicted to be unable to recognize and bind damaged DNA, including damaged DNA containing thymine glycol (Tg), although this has not been experimentally tested. NTHL1 Q287TER (NTHL1 Q287*) truncation mutant (Broderick et al. 2017) lacks a portion of the DNA binding domain, including glutamine residue Q287, important for substrate recognition (Robey-Bond et al. 2017) and is predicted to be unable to recognize and bind damaged DNA, including damaged DNA containing thymine glycol (Tg), although this has not been experimentally tested.
References, PMID: 25938944, 27713038, 28292631

3. Defective NTHL1 truncation mutants do not bind dihydrouracil (DHU)
Failed reaction: it does not take place, and no products form. Normal inputs: NTHL1 truncation mutants + DHU-dsDNA
Takes place in: nucleoplasm
NTHL1 Q90TER (NTHL1 Q90*) truncation mutant (Weren et al. 2015) lacks the DNA binding domain and the glycosylase domain and is thus predicted to be unable to recognize and bind damaged DNA, including damaged DNA containing dihydrouracil (DHU), although this has not been experimentally tested. NTHL1 Q287TER (NTHL1 Q287*) truncation mutant (Broderick et al. 2017) lacks a portion of the DNA binding domain, including glutamine residue Q287, important for substrate recognition (Robey-Bond et al. 2017) and is predicted to be unable to recognize and bind damaged DNA, including damaged DNA containing dihydrouracil (DHU), although this has not been experimentally tested.
References, PMID: 25938944, 27713038, 28292631

4. Defective NTHL1 truncation mutants do not bind cytosine glycol (Cg)
Failed reaction: it does not take place, and no products form. Normal inputs: NTHL1 truncation mutants + Cg-dsDNA
Takes place in: nucleoplasm
NTHL1 Q90TER (NTHL1 Q90*) truncation mutant (Weren et al. 2015) lacks the DNA binding domain and the glycosylase domain and is thus predicted to be unable to recognize and bind damaged DNA, including damaged DNA containing cytosine glycol (Cg), although this has not been experimentally tested. NTHL1 Q287TER (NTHL1 Q287*) truncation mutant (Broderick et al. 2017) lacks a portion of the DNA binding domain, including glutamine residue Q287, important for substrate recognition (Robey-Bond et al. 2017) and is predicted to be unable to recognize and bind damaged DNA, including damaged DNA containing cytosine glycol (Cg), although this has not been experimentally tested.
References, PMID: 25938944, 27713038, 28292631

Members (1): NTHL1